Process of GSDMD in the pathogenesis of systemic onfection
Gasdermin D: A Potential New Auxiliary Pan-Biomarker for the Detection and Diagnosis of Diseases. Ningyi Wan, et al. Biomolecules. 2023 Nov;13(11). PMC10669528, F4

The process of GSDMD in the pathogenesis of systemic onfection. SARS-CoV-2 can overactivate NLRP3 through the binding of the spike protein and ACE2 while also causing the activation of the adrenaline–angiotensin–aldosterone system and complement cascade. SARS-CoV-2 can also activate MAC through the MBL-MASP-2 pathway, leading to the binding of NLRP3 and ultimately activating GSDMD. Activated GSDMD and caspase-11 have also been found in neutrophil extracellular traps, activating the DIC cascade reaction through the activation of tissue factor and phosphatidic acid

Automatic matches of the figure's words to Homo sapiens gene names (unchecked): ACE2, AIM2, TF, GSDMD, CD14, 100187907
